Reaction: hydrogencarbonate [side 1] + Ursodeoxycholic acid 3-sulfate [side 2] = hydrogencarbonate [side 2] + Ursodeoxycholic acid 3-sulfate [side 1]
Mass and charge balanced. Transport between compartments.

The same reaction in each source database:
- BiGG: Bicarbonate [extracellular] + Ursodeoxycholic acid 3-sulfate [cytosol] = Bicarbonate [cytosol] + Ursodeoxycholic acid 3-sulfate [extracellular]

Names: Ursodeoxycholic acid 3-sulfate transport via bicarbonate countertransport

Source identifiers: BiGG UDCA3St
MetaNetX MNXR163174
